Agonism, Androgen receptor leads to Inflamatory events in light-exposed tissues
Key event relationship 3462, AOP-Wiki
Upstream event: Agonism, Androgen receptor
Downstream event: Inflamatory events in light-exposed tissues

Part of:
- Androgen receptor activation leading to prostate cancer (AOP 495)